ACTBL2 (actin, beta-like 2)
Signalling relations curated in SPIKE. Organism: Homo sapiens.

Member of: Actin (family)
Interacts with: COIL (Y2H) [PMID 16713569]